sugar transport system permease protein
KEGG ortholog K23546
Symbol: yphD

[Pathways]
  ABC transporters (map02010)

[Functional classification]
  KEGG Orthology (KO) > Brite Hierarchies > Protein families: signaling and cellular processes > Transporters
  Transporters > ABC transporters, prokaryotic type > Saccharide, polyol, and lipid transporters > Sugar transporter

[Genes in model organisms]
  Escherichia coli K-12 MG1655: yphD

[Cross-references]
  COG: COG1172
  TC: 3.A.1.2.27
